Organism: Pelagibacter ubique (strain HTCC1062)

Member: D-alanine--D-alanine ligase, gene ddl (SAR11_0021), UniProt Q4FPK8, EC 6.3.2.4
  2 D-alanine + ATP = D-alanyl-D-alanine + ADP + phosphate + H(+) [RHEA:11224]
  Cofactors: Mg(2+), Mn(2+)
  Location: Cytoplasm
  Function: Cell wall formation.
  Evidence for the pathway: by sequence model
Member: Phospho-N-acetylmuramoyl-pentapeptide-transferase, gene mraY (SAR11_0027), UniProt Q4FPK2, EC 2.7.8.13
  UDP-N-acetyl-alpha-D-muramoyl-L-alanyl-gamma-D-glutamyl-meso-2,6-diaminopimeloyl-D-alanyl-D-alanine + di-trans,octa-cis-undecaprenyl phosphate = di-trans,octa-cis-undecaprenyl diphospho-N-acetyl-alpha-D-muramoyl-L-alanyl-D-glutamyl-meso-2,6-diaminopimeloyl-D-alanyl-D-alanine + UMP [RHEA:28386]
  Cofactors: Mg(2+)
  Location: Cell inner membrane; Multi-pass membrane protein
  Evidence for the pathway: by sequence model
Member: UDP-N-acetylglucosamine 1-carboxyvinyltransferase, gene murA (SAR11_0473), UniProt Q4FNE4, EC 2.5.1.7
  phosphoenolpyruvate + UDP-N-acetyl-alpha-D-glucosamine = UDP-N-acetyl-3-O-(1-carboxyvinyl)-alpha-D-glucosamine + phosphate [RHEA:18681]
  Location: Cytoplasm
  Function: Cell wall formation. Adds enolpyruvyl to UDP-N-acetylglucosamine.
  Evidence for the pathway: by sequence model
Member: UDP-N-acetylenolpyruvoylglucosamine reductase, gene murB (SAR11_0022), UniProt Q4FPK7, EC 1.3.1.98
  UDP-N-acetyl-alpha-D-muramate + NADP(+) = UDP-N-acetyl-3-O-(1-carboxyvinyl)-alpha-D-glucosamine + NADPH + H(+) [RHEA:12248]
  Cofactors: FAD
  Location: Cytoplasm
  Function: Cell wall formation.
  Evidence for the pathway: by sequence model
Member: UDP-N-acetylmuramate--L-alanine ligase, gene murC (SAR11_0023), UniProt Q4FPK6, EC 6.3.2.8
  UDP-N-acetyl-alpha-D-muramate + L-alanine + ATP = UDP-N-acetyl-alpha-D-muramoyl-L-alanine + ADP + phosphate + H(+) [RHEA:23372]
  Location: Cytoplasm
  Function: Cell wall formation.
  Evidence for the pathway: by sequence model
Member: UDP-N-acetylglucosamine--N-acetylmuramyl-(pentapeptide) pyrophosphoryl-undecaprenol N-acetylglucosamine transferase, gene murG (SAR11_0024), UniProt Q4FPK5, EC 2.4.1.227
  di-trans,octa-cis-undecaprenyl diphospho-N-acetyl-alpha-D-muramoyl-L-alanyl-D-glutamyl-meso-2,6-diaminopimeloyl-D-alanyl-D-alanine + UDP-N-acetyl-alpha-D-glucosamine = di-trans,octa-cis-undecaprenyl diphospho-[N-acetyl-alpha-D-glucosaminyl-(1->4)]-N-acetyl-alpha-D-muramoyl-L-alanyl-D-glutamyl-meso-2,6-diaminopimeloyl-D-alanyl-D-alanine + UDP + H(+) [RHEA:31227]
  Location: Cell inner membrane; Peripheral membrane protein; Cytoplasmic side
  Function: Cell wall formation. Catalyzes the transfer of a GlcNAc subunit on undecaprenyl-pyrophosphoryl-MurNAc-pentapeptide (lipid intermediate I) to form undecaprenyl-pyrophosphoryl-MurNAc-(pentapeptide)GlcNAc (lipid intermediate II).
  Evidence for the pathway: by sequence model

Pathway: peptidoglycan biosynthesis (cell wall biogenesis) in Pelagibacter ubique (strain HTCC1062).
